A biochemical reaction

Equation
Phosphatidylinositol-3,4,5-trisphosphate + H2O <=> 1-Phosphatidyl-1D-myo-inositol 3,4-bisphosphate + Orthophosphate

Compounds
- H2O (C00001, H2O)
- Orthophosphate (C00009, H3PO4)
- Phosphatidylinositol-3,4,5-trisphosphate (C05981, C11H20O22P4R2)
- 1-Phosphatidyl-1D-myo-inositol 3,4-bisphosphate (C11554, C11H19O19P3R2)

Substrate-product pairs
- Phosphatidylinositol-3,4,5-trisphosphate / 1-Phosphatidyl-1D-myo-inositol 3,4-bisphosphate (RC00078)

Pathways
- Inositol phosphate metabolism (map00562)
- Metabolic pathways (map01100)

The reaction described above: 1-phosphatidyl-1D-myo-inositol-3,4,5-trisphosphate 5-phosphohydrolase
KEGG reaction R09827

Enzymes
- phosphoinositide 5-phosphatase (EC 3.1.3.36)
- phosphatidylinositol-3,4,5-trisphosphate 5-phosphatase (EC 3.1.3.86)

Orthologs
- inositol polyphosphate 5-phosphatase INPP5B/F (INPP5B_F, K01099): human INPP5B, OCRL, INPP5E, SYNJ1, SYNJ2
- phosphatidylinositol-3,4,5-trisphosphate 5-phosphatase 1 (SHIP1, INPP5D, K03084): human INPP5D
- phosphatidylinositol-3,4,5-trisphosphate 5-phosphatase 2 (SHIP2, INPPL1, K15909): human INPPL1
- inositol polyphosphate 5-phosphatase INPP5E (INPP5E, K20278): human INPP5E
- synaptojanin (SYNJ, K20279): human SYNJ1, SYNJ2; budding yeast INP51, INP52, INP53

Cross-references
- RHEA: 25531
